Curated chemical-gene interactions, Comparative Toxicogenomics Database
Organism: Caenorhabditis elegans

Interactions in context:
- SOD-2 protein results in decreased susceptibility to [the compound co-treated with ferric oxide analog] (PMID 22912902)
- SOD-3 protein results in decreased susceptibility to [the compound co-treated with ferric oxide analog] (PMID 22912902)

Compound: Succimer (MeSH D004113)
